# BLOC-1 related complex subunit 7
KEGG ortholog K20821
Symbol: BORCS7

Pathways
Lysosome (map04142)

Functional classification
KEGG Orthology (KO) > Brite Hierarchies > Protein families: genetic information processing > Membrane trafficking
Membrane trafficking > Endosome - Lysosome transport > Arf GTPases and associated proteins > BLOC-one-related complex (BORC)

Genes in model organisms
Homo sapiens (human): BORCS7
Mus musculus (house mouse): Borcs7
Drosophila melanogaster (fruit fly): BORCS7
Rattus norvegicus (rat): Borcs7
Danio rerio (zebrafish): borcs7

References
Pu J et al. BORC, a multisubunit complex that regulates lysosome positioning. Dev Cell 33:176-88 (2015) doi:10.1016/j.devcel.2015.02.011
